A KEGG ortholog group

Name of this ortholog: Mimiviridae putative UV-damage endonuclease
KEGG ortholog K27533
